Organism: Homo sapiens
Assembly: Heterotrimer

Components:
1. COL1A1 (Collagen alpha-1(I) chain, UniProt P02452), 2 copies
2. COL1A2 (Collagen alpha-2(I) chain, UniProt P08123), 1 copy

Reactome: R-HSA-2089970, R-HSA-2467139, R-HSA-2396132, R-HSA-2396423, R-HSA-2396135, R-HSA-2396296, R-HSA-2396322, R-HSA-2428941, R-HSA-2396033, R-HSA-2396048
Evidence: physical interaction evidence used in manual assertion (ECO:0000353); intact:EBI-25750246
References: PMID 1916105, PMID 17876790

Complex: Collagen type I trimer
Complex Portal accession: CPX-1650
Also called: Type I collagen

Forms the fibrils of tendon, ligaments and bones, also present in skin. In bones the fibrils are mineralized with calcium hydroxyapatite.

Properties: Triple-helices consisting of about 1000 amino acids per chain forming a coiled coil structure. Each polypeptide forms a left-handed helix in which every third residue, glycine, comes into the center of the superhelix. Propeptides (telopeptides) at both ends of the molecular precursor undergo highly complex fibrillogenesis.

Gene Ontology: collagen type I trimer (GO:0005584); extracellular matrix structural constituent (GO:0005201); collagen fibril organization (GO:0030199)